Organism: Homo sapiens

Complexes listed under this subunit:
1. [this subunit] x4 [PDB; PDB:2d4c]

Subunit: SH3GL2